# Cardiolipin synthase (CRD1, YDL142C, UniProt Q07560); also called CLS (part 8 of 13)

Organism: Saccharomyces cerevisiae S288C

## Metabolites
CL(14:0/14:1(11Z)/20:0/20:0); CL(14:0/14:1(11Z)/20:0/20:1(11Z)); CL(14:0/14:1(11Z)/20:0/20:1(13Z)); CL(14:0/14:1(11Z)/20:0/22:0); CL(14:0/14:1(11Z)/20:0/22:1(11Z)); CL(14:0/14:1(11Z)/20:0/22:1(9Z)); CL(14:0/14:1(11Z)/20:0/24:0); CL(14:0/14:1(11Z)/20:0/24:1(11Z)); CL(14:0/14:1(11Z)/20:0/24:1(9Z)); CL(14:0/14:1(11Z)/20:1(11Z)/20:1(11Z)); CL(14:0/14:1(11Z)/20:1(11Z)/20:1(13Z)); CL(14:0/14:1(11Z)/20:1(11Z)/22:0); CL(14:0/14:1(11Z)/20:1(11Z)/22:1(11Z)); CL(14:0/14:1(11Z)/20:1(11Z)/22:1(9Z)); CL(14:0/14:1(11Z)/20:1(11Z)/24:0); CL(14:0/14:1(11Z)/20:1(11Z)/24:1(11Z)); CL(14:0/14:1(11Z)/20:1(11Z)/24:1(9Z)); CL(14:0/14:1(11Z)/20:1(13Z)/20:1(11Z)); CL(14:0/14:1(11Z)/20:1(13Z)/20:1(13Z)); CL(14:0/14:1(11Z)/20:1(13Z)/22:0); CL(14:0/14:1(11Z)/20:1(13Z)/22:1(11Z)); CL(14:0/14:1(11Z)/20:1(13Z)/22:1(9Z)); CL(14:0/14:1(11Z)/20:1(13Z)/24:0); CL(14:0/14:1(11Z)/20:1(13Z)/24:1(11Z)); CL(14:0/14:1(11Z)/20:1(13Z)/24:1(9Z)); CL(14:0/14:1(11Z)/22:0/22:0); CL(14:0/14:1(11Z)/22:0/22:1(11Z)); CL(14:0/14:1(11Z)/22:0/22:1(9Z)); CL(14:0/14:1(11Z)/22:1(11Z)/22:1(11Z)); CL(14:0/14:1(11Z)/22:1(11Z)/22:1(9Z)); CL(14:0/14:1(11Z)/22:1(9Z)/22:1(11Z)); CL(14:0/14:1(11Z)/22:1(9Z)/22:1(9Z)); CL(14:0/14:1(9Z)/14:1(11Z)/18:0); CL(14:0/14:1(9Z)/14:1(11Z)/18:1(11Z)); CL(14:0/14:1(9Z)/14:1(11Z)/18:1(9Z)); CL(14:0/14:1(9Z)/14:1(11Z)/20:0); CL(14:0/14:1(9Z)/14:1(11Z)/20:1(11Z)); CL(14:0/14:1(9Z)/14:1(11Z)/20:1(13Z)); CL(14:0/14:1(9Z)/14:1(11Z)/22:0); CL(14:0/14:1(9Z)/14:1(11Z)/22:1(11Z)); CL(14:0/14:1(9Z)/14:1(11Z)/22:1(9Z)); CL(14:0/14:1(9Z)/14:1(11Z)/24:0); CL(14:0/14:1(9Z)/14:1(11Z)/24:1(11Z)); CL(14:0/14:1(9Z)/14:1(11Z)/24:1(9Z)); CL(14:0/14:1(9Z)/14:1(11Z)/26:0); CL(14:0/14:1(9Z)/14:1(11Z)/26:1(11Z)); CL(14:0/14:1(9Z)/14:1(11Z)/26:1(9Z)); CL(14:0/14:1(9Z)/14:1(11Z)/28:0); CL(14:0/14:1(9Z)/14:1(11Z)/28:1(11Z)); CL(14:0/14:1(9Z)/14:1(11Z)/28:1(9Z)); CL(14:0/14:1(9Z)/14:1(11Z)/30:0); CL(14:0/14:1(9Z)/14:1(9Z)/18:0); CL(14:0/14:1(9Z)/14:1(9Z)/18:1(11Z)); CL(14:0/14:1(9Z)/14:1(9Z)/18:1(9Z)); CL(14:0/14:1(9Z)/14:1(9Z)/20:0); CL(14:0/14:1(9Z)/14:1(9Z)/20:1(11Z)); CL(14:0/14:1(9Z)/14:1(9Z)/20:1(13Z)); CL(14:0/14:1(9Z)/14:1(9Z)/22:0); CL(14:0/14:1(9Z)/14:1(9Z)/22:1(11Z)); CL(14:0/14:1(9Z)/14:1(9Z)/22:1(9Z)); CL(14:0/14:1(9Z)/14:1(9Z)/24:0); CL(14:0/14:1(9Z)/14:1(9Z)/24:1(11Z)); CL(14:0/14:1(9Z)/14:1(9Z)/24:1(9Z)); CL(14:0/14:1(9Z)/14:1(9Z)/26:0); CL(14:0/14:1(9Z)/14:1(9Z)/26:1(11Z)); CL(14:0/14:1(9Z)/14:1(9Z)/26:1(9Z)); CL(14:0/14:1(9Z)/14:1(9Z)/28:0); CL(14:0/14:1(9Z)/14:1(9Z)/28:1(11Z)); CL(14:0/14:1(9Z)/14:1(9Z)/28:1(9Z)); CL(14:0/14:1(9Z)/14:1(9Z)/30:0); CL(14:0/14:1(9Z)/15:0/23:1(11Z)); CL(14:0/14:1(9Z)/15:0/23:1(9Z)); CL(14:0/14:1(9Z)/15:0/25:0); CL(14:0/14:1(9Z)/15:0/25:1(11Z)); CL(14:0/14:1(9Z)/15:0/25:1(9Z)); CL(14:0/14:1(9Z)/15:0/27:0); CL(14:0/14:1(9Z)/15:0/27:1(11Z)); CL(14:0/14:1(9Z)/15:0/27:1(9Z)); CL(14:0/14:1(9Z)/15:0/29:0); CL(14:0/14:1(9Z)/15:1(11Z)/23:1(11Z)); CL(14:0/14:1(9Z)/15:1(11Z)/23:1(9Z)); CL(14:0/14:1(9Z)/15:1(11Z)/25:0); CL(14:0/14:1(9Z)/15:1(11Z)/25:1(11Z)); CL(14:0/14:1(9Z)/15:1(11Z)/25:1(9Z)); CL(14:0/14:1(9Z)/15:1(11Z)/27:0); CL(14:0/14:1(9Z)/15:1(11Z)/27:1(11Z)); CL(14:0/14:1(9Z)/15:1(11Z)/27:1(9Z)); CL(14:0/14:1(9Z)/15:1(11Z)/29:0); CL(14:0/14:1(9Z)/15:1(9Z)/23:1(11Z)); CL(14:0/14:1(9Z)/15:1(9Z)/23:1(9Z)); CL(14:0/14:1(9Z)/15:1(9Z)/25:0); CL(14:0/14:1(9Z)/15:1(9Z)/25:1(11Z)); CL(14:0/14:1(9Z)/15:1(9Z)/25:1(9Z)); CL(14:0/14:1(9Z)/15:1(9Z)/27:0); CL(14:0/14:1(9Z)/15:1(9Z)/27:1(11Z)); CL(14:0/14:1(9Z)/15:1(9Z)/27:1(9Z)); CL(14:0/14:1(9Z)/15:1(9Z)/29:0); CL(14:0/14:1(9Z)/16:0/16:0); CL(14:0/14:1(9Z)/16:0/16:1(11Z)); CL(14:0/14:1(9Z)/16:0/16:1(9Z)); CL(14:0/14:1(9Z)/16:0/18:0); CL(14:0/14:1(9Z)/16:0/18:1(11Z)); CL(14:0/14:1(9Z)/16:0/18:1(9Z)); CL(14:0/14:1(9Z)/16:0/20:0); CL(14:0/14:1(9Z)/16:0/20:1(11Z)); CL(14:0/14:1(9Z)/16:0/20:1(13Z)); CL(14:0/14:1(9Z)/16:0/22:0); CL(14:0/14:1(9Z)/16:0/22:1(11Z)); CL(14:0/14:1(9Z)/16:0/22:1(9Z)); CL(14:0/14:1(9Z)/16:0/24:0); CL(14:0/14:1(9Z)/16:0/24:1(11Z)); CL(14:0/14:1(9Z)/16:0/24:1(9Z)); CL(14:0/14:1(9Z)/16:0/26:0); CL(14:0/14:1(9Z)/16:0/26:1(11Z)); CL(14:0/14:1(9Z)/16:0/26:1(9Z)); CL(14:0/14:1(9Z)/16:0/28:0); CL(14:0/14:1(9Z)/16:0/28:1(11Z)); CL(14:0/14:1(9Z)/16:0/28:1(9Z)); CL(14:0/14:1(9Z)/16:1(11Z)/16:1(11Z)); CL(14:0/14:1(9Z)/16:1(11Z)/16:1(9Z)); CL(14:0/14:1(9Z)/16:1(11Z)/18:0); CL(14:0/14:1(9Z)/16:1(11Z)/18:1(11Z)); CL(14:0/14:1(9Z)/16:1(11Z)/18:1(9Z)); CL(14:0/14:1(9Z)/16:1(11Z)/20:0); CL(14:0/14:1(9Z)/16:1(11Z)/20:1(11Z)); CL(14:0/14:1(9Z)/16:1(11Z)/20:1(13Z)); CL(14:0/14:1(9Z)/16:1(11Z)/22:0); CL(14:0/14:1(9Z)/16:1(11Z)/22:1(11Z)); CL(14:0/14:1(9Z)/16:1(11Z)/22:1(9Z)); CL(14:0/14:1(9Z)/16:1(11Z)/24:0); CL(14:0/14:1(9Z)/16:1(11Z)/24:1(11Z)); CL(14:0/14:1(9Z)/16:1(11Z)/24:1(9Z)); CL(14:0/14:1(9Z)/16:1(11Z)/26:0); CL(14:0/14:1(9Z)/16:1(11Z)/26:1(11Z)); CL(14:0/14:1(9Z)/16:1(11Z)/26:1(9Z)); CL(14:0/14:1(9Z)/16:1(11Z)/28:0); CL(14:0/14:1(9Z)/16:1(11Z)/28:1(11Z)); CL(14:0/14:1(9Z)/16:1(11Z)/28:1(9Z)); CL(14:0/14:1(9Z)/16:1(9Z)/16:1(11Z)); CL(14:0/14:1(9Z)/16:1(9Z)/16:1(9Z)); CL(14:0/14:1(9Z)/16:1(9Z)/18:0); CL(14:0/14:1(9Z)/16:1(9Z)/18:1(11Z)); CL(14:0/14:1(9Z)/16:1(9Z)/18:1(9Z)); CL(14:0/14:1(9Z)/16:1(9Z)/20:0); CL(14:0/14:1(9Z)/16:1(9Z)/20:1(11Z)); CL(14:0/14:1(9Z)/16:1(9Z)/20:1(13Z)); CL(14:0/14:1(9Z)/16:1(9Z)/22:0); CL(14:0/14:1(9Z)/16:1(9Z)/22:1(11Z)); CL(14:0/14:1(9Z)/16:1(9Z)/22:1(9Z)); CL(14:0/14:1(9Z)/16:1(9Z)/24:0); CL(14:0/14:1(9Z)/16:1(9Z)/24:1(11Z)); CL(14:0/14:1(9Z)/16:1(9Z)/24:1(9Z)); CL(14:0/14:1(9Z)/16:1(9Z)/26:0); CL(14:0/14:1(9Z)/16:1(9Z)/26:1(11Z)); CL(14:0/14:1(9Z)/16:1(9Z)/26:1(9Z)); CL(14:0/14:1(9Z)/16:1(9Z)/28:0); CL(14:0/14:1(9Z)/16:1(9Z)/28:1(11Z)); CL(14:0/14:1(9Z)/16:1(9Z)/28:1(9Z)); CL(14:0/14:1(9Z)/18:0/18:0); CL(14:0/14:1(9Z)/18:0/18:1(11Z)); CL(14:0/14:1(9Z)/18:0/18:1(9Z)); CL(14:0/14:1(9Z)/18:0/20:0); CL(14:0/14:1(9Z)/18:0/20:1(11Z)); CL(14:0/14:1(9Z)/18:0/20:1(13Z)); CL(14:0/14:1(9Z)/18:0/22:0); CL(14:0/14:1(9Z)/18:0/22:1(11Z)); CL(14:0/14:1(9Z)/18:0/22:1(9Z)); CL(14:0/14:1(9Z)/18:0/24:0); CL(14:0/14:1(9Z)/18:0/24:1(11Z)); CL(14:0/14:1(9Z)/18:0/24:1(9Z)); CL(14:0/14:1(9Z)/18:0/26:0); CL(14:0/14:1(9Z)/18:0/26:1(11Z)); CL(14:0/14:1(9Z)/18:0/26:1(9Z)); CL(14:0/14:1(9Z)/18:1(11Z)/18:1(11Z)); CL(14:0/14:1(9Z)/18:1(11Z)/18:1(9Z)); CL(14:0/14:1(9Z)/18:1(11Z)/20:0); CL(14:0/14:1(9Z)/18:1(11Z)/20:1(11Z)); CL(14:0/14:1(9Z)/18:1(11Z)/20:1(13Z)); CL(14:0/14:1(9Z)/18:1(11Z)/22:0); CL(14:0/14:1(9Z)/18:1(11Z)/22:1(11Z)); CL(14:0/14:1(9Z)/18:1(11Z)/22:1(9Z)); CL(14:0/14:1(9Z)/18:1(11Z)/24:0); CL(14:0/14:1(9Z)/18:1(11Z)/24:1(11Z)); CL(14:0/14:1(9Z)/18:1(11Z)/24:1(9Z)); CL(14:0/14:1(9Z)/18:1(11Z)/26:0); CL(14:0/14:1(9Z)/18:1(11Z)/26:1(11Z)); CL(14:0/14:1(9Z)/18:1(11Z)/26:1(9Z)); CL(14:0/14:1(9Z)/18:1(9Z)/18:1(11Z)); CL(14:0/14:1(9Z)/18:1(9Z)/18:1(9Z)); CL(14:0/14:1(9Z)/18:1(9Z)/20:0); CL(14:0/14:1(9Z)/18:1(9Z)/20:1(11Z)); CL(14:0/14:1(9Z)/18:1(9Z)/20:1(13Z)); CL(14:0/14:1(9Z)/18:1(9Z)/22:0); CL(14:0/14:1(9Z)/18:1(9Z)/22:1(11Z)); CL(14:0/14:1(9Z)/18:1(9Z)/22:1(9Z)); CL(14:0/14:1(9Z)/18:1(9Z)/24:0); CL(14:0/14:1(9Z)/18:1(9Z)/24:1(11Z)); CL(14:0/14:1(9Z)/18:1(9Z)/24:1(9Z)); CL(14:0/14:1(9Z)/18:1(9Z)/26:0); CL(14:0/14:1(9Z)/18:1(9Z)/26:1(11Z)); CL(14:0/14:1(9Z)/18:1(9Z)/26:1(9Z)); CL(14:0/14:1(9Z)/20:0/20:0); CL(14:0/14:1(9Z)/20:0/20:1(11Z)); CL(14:0/14:1(9Z)/20:0/20:1(13Z)); CL(14:0/14:1(9Z)/20:0/22:0); CL(14:0/14:1(9Z)/20:0/22:1(11Z)); CL(14:0/14:1(9Z)/20:0/22:1(9Z)); CL(14:0/14:1(9Z)/20:0/24:0); CL(14:0/14:1(9Z)/20:0/24:1(11Z)); CL(14:0/14:1(9Z)/20:0/24:1(9Z)); CL(14:0/14:1(9Z)/20:1(11Z)/20:1(11Z)); CL(14:0/14:1(9Z)/20:1(11Z)/20:1(13Z)); CL(14:0/14:1(9Z)/20:1(11Z)/22:0); CL(14:0/14:1(9Z)/20:1(11Z)/22:1(11Z)); CL(14:0/14:1(9Z)/20:1(11Z)/22:1(9Z)); CL(14:0/14:1(9Z)/20:1(11Z)/24:0); CL(14:0/14:1(9Z)/20:1(11Z)/24:1(11Z)); CL(14:0/14:1(9Z)/20:1(11Z)/24:1(9Z)); CL(14:0/14:1(9Z)/20:1(13Z)/20:1(11Z)); CL(14:0/14:1(9Z)/20:1(13Z)/20:1(13Z)); CL(14:0/14:1(9Z)/20:1(13Z)/22:0); CL(14:0/14:1(9Z)/20:1(13Z)/22:1(11Z)); CL(14:0/14:1(9Z)/20:1(13Z)/22:1(9Z)); CL(14:0/14:1(9Z)/20:1(13Z)/24:0); CL(14:0/14:1(9Z)/20:1(13Z)/24:1(11Z)); CL(14:0/14:1(9Z)/20:1(13Z)/24:1(9Z)); CL(14:0/14:1(9Z)/22:0/22:0); CL(14:0/14:1(9Z)/22:0/22:1(11Z)); CL(14:0/14:1(9Z)/22:0/22:1(9Z)); CL(14:0/14:1(9Z)/22:1(11Z)/22:1(11Z)); CL(14:0/14:1(9Z)/22:1(11Z)/22:1(9Z)); CL(14:0/14:1(9Z)/22:1(9Z)/22:1(11Z)); CL(14:0/14:1(9Z)/22:1(9Z)/22:1(9Z)); CL(14:0/15:0/14:0/15:0); CL(14:0/15:0/15:0/16:0); CL(14:0/15:0/15:0/16:1(11Z)); CL(14:0/15:0/15:0/16:1(9Z)); CL(14:0/15:0/15:0/18:0); CL(14:0/15:0/15:0/18:1(11Z)); CL(14:0/15:0/15:0/18:1(9Z)); CL(14:0/15:0/15:0/20:0); CL(14:0/15:0/15:0/20:1(11Z)); CL(14:0/15:0/15:0/20:1(13Z)); CL(14:0/15:0/15:0/22:0); CL(14:0/15:0/15:0/22:1(11Z)); CL(14:0/15:0/15:0/22:1(9Z)); CL(14:0/15:0/15:0/24:0); CL(14:0/15:0/15:0/24:1(11Z)); CL(14:0/15:0/15:0/24:1(9Z)); CL(14:0/15:0/15:0/26:0); CL(14:0/15:0/15:0/26:1(11Z)); CL(14:0/15:0/15:0/26:1(9Z)); CL(14:0/15:0/15:0/28:0); CL(14:0/15:0/15:0/28:1(11Z)); CL(14:0/15:0/15:0/28:1(9Z)); CL(14:0/15:0/15:1(11Z)/16:0); CL(14:0/15:0/15:1(11Z)/16:1(11Z)); CL(14:0/15:0/15:1(11Z)/16:1(9Z)); CL(14:0/15:0/15:1(11Z)/18:0); CL(14:0/15:0/15:1(11Z)/18:1(11Z)); CL(14:0/15:0/15:1(11Z)/18:1(9Z)); CL(14:0/15:0/15:1(11Z)/20:0); CL(14:0/15:0/15:1(11Z)/20:1(11Z)); CL(14:0/15:0/15:1(11Z)/20:1(13Z)); CL(14:0/15:0/15:1(11Z)/22:0); CL(14:0/15:0/15:1(11Z)/22:1(11Z)); CL(14:0/15:0/15:1(11Z)/22:1(9Z)); CL(14:0/15:0/15:1(11Z)/24:0); CL(14:0/15:0/15:1(11Z)/24:1(11Z)); CL(14:0/15:0/15:1(11Z)/24:1(9Z)); CL(14:0/15:0/15:1(11Z)/26:0); CL(14:0/15:0/15:1(11Z)/26:1(11Z)); CL(14:0/15:0/15:1(11Z)/26:1(9Z)); CL(14:0/15:0/15:1(11Z)/28:0); CL(14:0/15:0/15:1(11Z)/28:1(11Z)); CL(14:0/15:0/15:1(11Z)/28:1(9Z)); CL(14:0/15:0/15:1(9Z)/16:0); CL(14:0/15:0/15:1(9Z)/16:1(11Z)); CL(14:0/15:0/15:1(9Z)/16:1(9Z)); CL(14:0/15:0/15:1(9Z)/18:0); CL(14:0/15:0/15:1(9Z)/18:1(11Z)); CL(14:0/15:0/15:1(9Z)/18:1(9Z)); CL(14:0/15:0/15:1(9Z)/20:0); CL(14:0/15:0/15:1(9Z)/20:1(11Z)); CL(14:0/15:0/15:1(9Z)/20:1(13Z)); CL(14:0/15:0/15:1(9Z)/22:0); CL(14:0/15:0/15:1(9Z)/22:1(11Z)); CL(14:0/15:0/15:1(9Z)/22:1(9Z)); CL(14:0/15:0/15:1(9Z)/24:0); CL(14:0/15:0/15:1(9Z)/24:1(11Z)); CL(14:0/15:0/15:1(9Z)/24:1(9Z)); CL(14:0/15:0/15:1(9Z)/26:0); CL(14:0/15:0/15:1(9Z)/26:1(11Z)); CL(14:0/15:0/15:1(9Z)/26:1(9Z)); CL(14:0/15:0/15:1(9Z)/28:0); CL(14:0/15:0/15:1(9Z)/28:1(11Z)); CL(14:0/15:0/15:1(9Z)/28:1(9Z)); CL(14:0/15:0/16:0/23:1(11Z)); CL(14:0/15:0/16:0/23:1(9Z)); CL(14:0/15:0/16:0/25:0); CL(14:0/15:0/16:0/25:1(11Z)); CL(14:0/15:0/16:0/25:1(9Z)); CL(14:0/15:0/16:0/27:0); CL(14:0/15:0/16:0/27:1(11Z)); CL(14:0/15:0/16:0/27:1(9Z)); CL(14:0/15:0/16:1(11Z)/23:1(11Z)); CL(14:0/15:0/16:1(11Z)/23:1(9Z)); CL(14:0/15:0/16:1(11Z)/25:0); CL(14:0/15:0/16:1(11Z)/25:1(11Z)); CL(14:0/15:0/16:1(11Z)/25:1(9Z)); CL(14:0/15:0/16:1(11Z)/27:0); CL(14:0/15:0/16:1(11Z)/27:1(11Z)); CL(14:0/15:0/16:1(11Z)/27:1(9Z)); CL(14:0/15:0/16:1(9Z)/23:1(11Z)); CL(14:0/15:0/16:1(9Z)/23:1(9Z)); CL(14:0/15:0/16:1(9Z)/25:0); CL(14:0/15:0/16:1(9Z)/25:1(11Z)); CL(14:0/15:0/16:1(9Z)/25:1(9Z)); CL(14:0/15:0/16:1(9Z)/27:0); CL(14:0/15:0/16:1(9Z)/27:1(11Z)); CL(14:0/15:0/16:1(9Z)/27:1(9Z)); CL(14:0/15:0/18:0/23:1(11Z)); CL(14:0/15:0/18:0/23:1(9Z)); CL(14:0/15:0/18:0/25:0); CL(14:0/15:0/18:0/25:1(11Z)); CL(14:0/15:0/18:0/25:1(9Z)); CL(14:0/15:0/18:1(11Z)/23:1(11Z)); CL(14:0/15:0/18:1(11Z)/23:1(9Z)); CL(14:0/15:0/18:1(11Z)/25:0); CL(14:0/15:0/18:1(11Z)/25:1(11Z)); CL(14:0/15:0/18:1(11Z)/25:1(9Z)); CL(14:0/15:0/18:1(9Z)/23:1(11Z)); CL(14:0/15:0/18:1(9Z)/23:1(9Z)); CL(14:0/15:0/18:1(9Z)/25:0); CL(14:0/15:0/18:1(9Z)/25:1(11Z)); CL(14:0/15:0/18:1(9Z)/25:1(9Z)); CL(14:0/15:0/20:0/23:1(11Z)); CL(14:0/15:0/20:0/23:1(9Z)); CL(14:0/15:0/20:1(11Z)/23:1(11Z)); CL(14:0/15:0/20:1(11Z)/23:1(9Z)); CL(14:0/15:0/20:1(13Z)/23:1(11Z)); CL(14:0/15:0/20:1(13Z)/23:1(9Z)); CL(14:0/15:1(11Z)/15:1(11Z)/16:0); CL(14:0/15:1(11Z)/15:1(11Z)/16:1(11Z)); CL(14:0/15:1(11Z)/15:1(11Z)/16:1(9Z)); CL(14:0/15:1(11Z)/15:1(11Z)/18:0); CL(14:0/15:1(11Z)/15:1(11Z)/18:1(11Z)); CL(14:0/15:1(11Z)/15:1(11Z)/18:1(9Z)); CL(14:0/15:1(11Z)/15:1(11Z)/20:0); CL(14:0/15:1(11Z)/15:1(11Z)/20:1(11Z)); CL(14:0/15:1(11Z)/15:1(11Z)/20:1(13Z)); CL(14:0/15:1(11Z)/15:1(11Z)/22:0); CL(14:0/15:1(11Z)/15:1(11Z)/22:1(11Z)); CL(14:0/15:1(11Z)/15:1(11Z)/22:1(9Z)); CL(14:0/15:1(11Z)/15:1(11Z)/24:0); CL(14:0/15:1(11Z)/15:1(11Z)/24:1(11Z)); CL(14:0/15:1(11Z)/15:1(11Z)/24:1(9Z)); CL(14:0/15:1(11Z)/15:1(11Z)/26:0); CL(14:0/15:1(11Z)/15:1(11Z)/26:1(11Z)); CL(14:0/15:1(11Z)/15:1(11Z)/26:1(9Z)); CL(14:0/15:1(11Z)/15:1(11Z)/28:0); CL(14:0/15:1(11Z)/15:1(11Z)/28:1(11Z)); CL(14:0/15:1(11Z)/15:1(11Z)/28:1(9Z)); CL(14:0/15:1(11Z)/15:1(9Z)/16:0); CL(14:0/15:1(11Z)/15:1(9Z)/16:1(11Z)); CL(14:0/15:1(11Z)/15:1(9Z)/16:1(9Z)); CL(14:0/15:1(11Z)/15:1(9Z)/18:0); CL(14:0/15:1(11Z)/15:1(9Z)/18:1(11Z)); CL(14:0/15:1(11Z)/15:1(9Z)/18:1(9Z)); CL(14:0/15:1(11Z)/15:1(9Z)/20:0); CL(14:0/15:1(11Z)/15:1(9Z)/20:1(11Z)); CL(14:0/15:1(11Z)/15:1(9Z)/20:1(13Z)); CL(14:0/15:1(11Z)/15:1(9Z)/22:0); CL(14:0/15:1(11Z)/15:1(9Z)/22:1(11Z)); CL(14:0/15:1(11Z)/15:1(9Z)/22:1(9Z)); CL(14:0/15:1(11Z)/15:1(9Z)/24:0); CL(14:0/15:1(11Z)/15:1(9Z)/24:1(11Z)); CL(14:0/15:1(11Z)/15:1(9Z)/24:1(9Z)); CL(14:0/15:1(11Z)/15:1(9Z)/26:0); CL(14:0/15:1(11Z)/15:1(9Z)/26:1(11Z)); CL(14:0/15:1(11Z)/15:1(9Z)/26:1(9Z)); CL(14:0/15:1(11Z)/15:1(9Z)/28:0); CL(14:0/15:1(11Z)/15:1(9Z)/28:1(11Z)); CL(14:0/15:1(11Z)/15:1(9Z)/28:1(9Z)); CL(14:0/15:1(11Z)/16:0/23:1(11Z)); CL(14:0/15:1(11Z)/16:0/23:1(9Z)); CL(14:0/15:1(11Z)/16:0/25:0); CL(14:0/15:1(11Z)/16:0/25:1(11Z)); CL(14:0/15:1(11Z)/16:0/25:1(9Z)); CL(14:0/15:1(11Z)/16:0/27:0); CL(14:0/15:1(11Z)/16:0/27:1(11Z)); CL(14:0/15:1(11Z)/16:0/27:1(9Z)); CL(14:0/15:1(11Z)/16:1(11Z)/23:1(11Z)); CL(14:0/15:1(11Z)/16:1(11Z)/23:1(9Z)); CL(14:0/15:1(11Z)/16:1(11Z)/25:0); CL(14:0/15:1(11Z)/16:1(11Z)/25:1(11Z)); CL(14:0/15:1(11Z)/16:1(11Z)/25:1(9Z)); CL(14:0/15:1(11Z)/16:1(11Z)/27:0); CL(14:0/15:1(11Z)/16:1(11Z)/27:1(11Z)); CL(14:0/15:1(11Z)/16:1(11Z)/27:1(9Z)); CL(14:0/15:1(11Z)/16:1(9Z)/23:1(11Z)); CL(14:0/15:1(11Z)/16:1(9Z)/23:1(9Z)); CL(14:0/15:1(11Z)/16:1(9Z)/25:0); CL(14:0/15:1(11Z)/16:1(9Z)/25:1(11Z)); CL(14:0/15:1(11Z)/16:1(9Z)/25:1(9Z)); CL(14:0/15:1(11Z)/16:1(9Z)/27:0); CL(14:0/15:1(11Z)/16:1(9Z)/27:1(11Z)); CL(14:0/15:1(11Z)/16:1(9Z)/27:1(9Z)); CL(14:0/15:1(11Z)/18:0/23:1(11Z)); CL(14:0/15:1(11Z)/18:0/23:1(9Z)); CL(14:0/15:1(11Z)/18:0/25:0); CL(14:0/15:1(11Z)/18:0/25:1(11Z)); CL(14:0/15:1(11Z)/18:0/25:1(9Z)); CL(14:0/15:1(11Z)/18:1(11Z)/23:1(11Z)); CL(14:0/15:1(11Z)/18:1(11Z)/23:1(9Z)); CL(14:0/15:1(11Z)/18:1(11Z)/25:0); CL(14:0/15:1(11Z)/18:1(11Z)/25:1(11Z)); CL(14:0/15:1(11Z)/18:1(11Z)/25:1(9Z)); CL(14:0/15:1(11Z)/18:1(9Z)/23:1(11Z)); CL(14:0/15:1(11Z)/18:1(9Z)/23:1(9Z)); CL(14:0/15:1(11Z)/18:1(9Z)/25:0); CL(14:0/15:1(11Z)/18:1(9Z)/25:1(11Z)); CL(14:0/15:1(11Z)/18:1(9Z)/25:1(9Z)); CL(14:0/15:1(11Z)/20:0/23:1(11Z)); CL(14:0/15:1(11Z)/20:0/23:1(9Z)); CL(14:0/15:1(11Z)/20:1(11Z)/23:1(11Z)); CL(14:0/15:1(11Z)/20:1(11Z)/23:1(9Z)); CL(14:0/15:1(11Z)/20:1(13Z)/23:1(11Z)); CL(14:0/15:1(11Z)/20:1(13Z)/23:1(9Z)); CL(14:0/15:1(9Z)/15:1(11Z)/16:0); CL(14:0/15:1(9Z)/15:1(11Z)/16:1(11Z)); CL(14:0/15:1(9Z)/15:1(11Z)/16:1(9Z)); CL(14:0/15:1(9Z)/15:1(11Z)/18:0); CL(14:0/15:1(9Z)/15:1(11Z)/18:1(11Z)); CL(14:0/15:1(9Z)/15:1(11Z)/18:1(9Z)); CL(14:0/15:1(9Z)/15:1(11Z)/20:0); CL(14:0/15:1(9Z)/15:1(11Z)/20:1(11Z)); CL(14:0/15:1(9Z)/15:1(11Z)/20:1(13Z)); CL(14:0/15:1(9Z)/15:1(11Z)/22:0); CL(14:0/15:1(9Z)/15:1(11Z)/22:1(11Z)); CL(14:0/15:1(9Z)/15:1(11Z)/22:1(9Z)); CL(14:0/15:1(9Z)/15:1(11Z)/24:0); CL(14:0/15:1(9Z)/15:1(11Z)/24:1(11Z)); CL(14:0/15:1(9Z)/15:1(11Z)/24:1(9Z)); CL(14:0/15:1(9Z)/15:1(11Z)/26:0); CL(14:0/15:1(9Z)/15:1(11Z)/26:1(11Z)); CL(14:0/15:1(9Z)/15:1(11Z)/26:1(9Z)); CL(14:0/15:1(9Z)/15:1(11Z)/28:0); CL(14:0/15:1(9Z)/15:1(11Z)/28:1(11Z)); CL(14:0/15:1(9Z)/15:1(11Z)/28:1(9Z)); CL(14:0/15:1(9Z)/15:1(9Z)/16:0); CL(14:0/15:1(9Z)/15:1(9Z)/16:1(11Z)); CL(14:0/15:1(9Z)/15:1(9Z)/16:1(9Z)); CL(14:0/15:1(9Z)/15:1(9Z)/18:0); CL(14:0/15:1(9Z)/15:1(9Z)/18:1(11Z)); CL(14:0/15:1(9Z)/15:1(9Z)/18:1(9Z)); CL(14:0/15:1(9Z)/15:1(9Z)/20:0); CL(14:0/15:1(9Z)/15:1(9Z)/20:1(11Z)); CL(14:0/15:1(9Z)/15:1(9Z)/20:1(13Z)); CL(14:0/15:1(9Z)/15:1(9Z)/22:0); CL(14:0/15:1(9Z)/15:1(9Z)/22:1(11Z)); CL(14:0/15:1(9Z)/15:1(9Z)/22:1(9Z)); CL(14:0/15:1(9Z)/15:1(9Z)/24:0); CL(14:0/15:1(9Z)/15:1(9Z)/24:1(11Z)); CL(14:0/15:1(9Z)/15:1(9Z)/24:1(9Z)); CL(14:0/15:1(9Z)/15:1(9Z)/26:0); CL(14:0/15:1(9Z)/15:1(9Z)/26:1(11Z)); CL(14:0/15:1(9Z)/15:1(9Z)/26:1(9Z)); CL(14:0/15:1(9Z)/15:1(9Z)/28:0); CL(14:0/15:1(9Z)/15:1(9Z)/28:1(11Z)); CL(14:0/15:1(9Z)/15:1(9Z)/28:1(9Z)); CL(14:0/15:1(9Z)/16:0/23:1(11Z)); CL(14:0/15:1(9Z)/16:0/23:1(9Z)); CL(14:0/15:1(9Z)/16:0/25:0); CL(14:0/15:1(9Z)/16:0/25:1(11Z)); CL(14:0/15:1(9Z)/16:0/25:1(9Z)); CL(14:0/15:1(9Z)/16:0/27:0); CL(14:0/15:1(9Z)/16:0/27:1(11Z)); CL(14:0/15:1(9Z)/16:0/27:1(9Z)); CL(14:0/15:1(9Z)/16:1(11Z)/23:1(11Z)); CL(14:0/15:1(9Z)/16:1(11Z)/23:1(9Z)); CL(14:0/15:1(9Z)/16:1(11Z)/25:0); CL(14:0/15:1(9Z)/16:1(11Z)/25:1(11Z)); CL(14:0/15:1(9Z)/16:1(11Z)/25:1(9Z)); CL(14:0/15:1(9Z)/16:1(11Z)/27:0); CL(14:0/15:1(9Z)/16:1(11Z)/27:1(11Z)); CL(14:0/15:1(9Z)/16:1(11Z)/27:1(9Z)); CL(14:0/15:1(9Z)/16:1(9Z)/23:1(11Z)); CL(14:0/15:1(9Z)/16:1(9Z)/23:1(9Z)); CL(14:0/15:1(9Z)/16:1(9Z)/25:0); CL(14:0/15:1(9Z)/16:1(9Z)/25:1(11Z)); CL(14:0/15:1(9Z)/16:1(9Z)/25:1(9Z)); CL(14:0/15:1(9Z)/16:1(9Z)/27:0); CL(14:0/15:1(9Z)/16:1(9Z)/27:1(11Z)); CL(14:0/15:1(9Z)/16:1(9Z)/27:1(9Z)); CL(14:0/15:1(9Z)/18:0/23:1(11Z)); CL(14:0/15:1(9Z)/18:0/23:1(9Z)); CL(14:0/15:1(9Z)/18:0/25:0); CL(14:0/15:1(9Z)/18:0/25:1(11Z)); CL(14:0/15:1(9Z)/18:0/25:1(9Z)); CL(14:0/15:1(9Z)/18:1(11Z)/23:1(11Z)); CL(14:0/15:1(9Z)/18:1(11Z)/23:1(9Z)); CL(14:0/15:1(9Z)/18:1(11Z)/25:0); CL(14:0/15:1(9Z)/18:1(11Z)/25:1(11Z)); CL(14:0/15:1(9Z)/18:1(11Z)/25:1(9Z)); CL(14:0/15:1(9Z)/18:1(9Z)/23:1(11Z)); CL(14:0/15:1(9Z)/18:1(9Z)/23:1(9Z)); CL(14:0/15:1(9Z)/18:1(9Z)/25:0); CL(14:0/15:1(9Z)/18:1(9Z)/25:1(11Z)); CL(14:0/15:1(9Z)/18:1(9Z)/25:1(9Z)); CL(14:0/15:1(9Z)/20:0/23:1(11Z)); CL(14:0/15:1(9Z)/20:0/23:1(9Z)); CL(14:0/15:1(9Z)/20:1(11Z)/23:1(11Z)); CL(14:0/15:1(9Z)/20:1(11Z)/23:1(9Z)); CL(14:0/15:1(9Z)/20:1(13Z)/23:1(11Z)); CL(14:0/15:1(9Z)/20:1(13Z)/23:1(9Z)); CL(14:0/16:0/14:0/16:0); CL(14:0/16:0/16:0/16:0); CL(14:0/16:0/16:0/16:1(11Z)); CL(14:0/16:0/16:0/16:1(9Z)); CL(14:0/16:0/16:0/18:0); CL(14:0/16:0/16:0/18:1(11Z)); CL(14:0/16:0/16:0/18:1(9Z)); CL(14:0/16:0/16:0/20:0); CL(14:0/16:0/16:0/20:1(11Z)); CL(14:0/16:0/16:0/20:1(13Z)); CL(14:0/16:0/16:0/22:0); CL(14:0/16:0/16:0/22:1(11Z)); CL(14:0/16:0/16:0/22:1(9Z)); CL(14:0/16:0/16:0/24:0); CL(14:0/16:0/16:0/24:1(11Z)); CL(14:0/16:0/16:0/24:1(9Z)); CL(14:0/16:0/16:0/26:0); CL(14:0/16:0/16:0/26:1(11Z)); CL(14:0/16:0/16:0/26:1(9Z)); CL(14:0/16:0/16:1(11Z)/16:1(11Z)); CL(14:0/16:0/16:1(11Z)/16:1(9Z)); CL(14:0/16:0/16:1(11Z)/18:0); CL(14:0/16:0/16:1(11Z)/18:1(11Z)); CL(14:0/16:0/16:1(11Z)/18:1(9Z)); CL(14:0/16:0/16:1(11Z)/20:0); CL(14:0/16:0/16:1(11Z)/20:1(11Z)); CL(14:0/16:0/16:1(11Z)/20:1(13Z)); CL(14:0/16:0/16:1(11Z)/22:0); CL(14:0/16:0/16:1(11Z)/22:1(11Z)); CL(14:0/16:0/16:1(11Z)/22:1(9Z)); CL(14:0/16:0/16:1(11Z)/24:0); CL(14:0/16:0/16:1(11Z)/24:1(11Z)); CL(14:0/16:0/16:1(11Z)/24:1(9Z)); CL(14:0/16:0/16:1(11Z)/26:0); CL(14:0/16:0/16:1(11Z)/26:1(11Z)); CL(14:0/16:0/16:1(11Z)/26:1(9Z)); CL(14:0/16:0/16:1(9Z)/16:1(11Z)); CL(14:0/16:0/16:1(9Z)/16:1(9Z)); CL(14:0/16:0/16:1(9Z)/18:0); CL(14:0/16:0/16:1(9Z)/18:1(11Z)); CL(14:0/16:0/16:1(9Z)/18:1(9Z)); CL(14:0/16:0/16:1(9Z)/20:0); CL(14:0/16:0/16:1(9Z)/20:1(11Z)); CL(14:0/16:0/16:1(9Z)/20:1(13Z)); CL(14:0/16:0/16:1(9Z)/22:0); CL(14:0/16:0/16:1(9Z)/22:1(11Z)); CL(14:0/16:0/16:1(9Z)/22:1(9Z)); CL(14:0/16:0/16:1(9Z)/24:0); CL(14:0/16:0/16:1(9Z)/24:1(11Z)); CL(14:0/16:0/16:1(9Z)/24:1(9Z)); CL(14:0/16:0/16:1(9Z)/26:0); CL(14:0/16:0/16:1(9Z)/26:1(11Z)); CL(14:0/16:0/16:1(9Z)/26:1(9Z)); CL(14:0/16:0/18:0/18:0); CL(14:0/16:0/18:0/18:1(11Z)); CL(14:0/16:0/18:0/18:1(9Z)); CL(14:0/16:0/18:0/20:0); CL(14:0/16:0/18:0/20:1(11Z)); CL(14:0/16:0/18:0/20:1(13Z)); CL(14:0/16:0/18:0/22:0); CL(14:0/16:0/18:0/22:1(11Z)); CL(14:0/16:0/18:0/22:1(9Z)); CL(14:0/16:0/18:0/24:0); CL(14:0/16:0/18:0/24:1(11Z)); CL(14:0/16:0/18:0/24:1(9Z)); CL(14:0/16:0/18:1(11Z)/18:1(11Z)); CL(14:0/16:0/18:1(11Z)/18:1(9Z)); CL(14:0/16:0/18:1(11Z)/20:0); CL(14:0/16:0/18:1(11Z)/20:1(11Z)); CL(14:0/16:0/18:1(11Z)/20:1(13Z)); CL(14:0/16:0/18:1(11Z)/22:0); CL(14:0/16:0/18:1(11Z)/22:1(11Z)); CL(14:0/16:0/18:1(11Z)/22:1(9Z)); CL(14:0/16:0/18:1(11Z)/24:0); CL(14:0/16:0/18:1(11Z)/24:1(11Z)); CL(14:0/16:0/18:1(11Z)/24:1(9Z)); CL(14:0/16:0/18:1(9Z)/18:1(11Z)); CL(14:0/16:0/18:1(9Z)/18:1(9Z)); CL(14:0/16:0/18:1(9Z)/20:0); CL(14:0/16:0/18:1(9Z)/20:1(11Z)); CL(14:0/16:0/18:1(9Z)/20:1(13Z)); CL(14:0/16:0/18:1(9Z)/22:0); CL(14:0/16:0/18:1(9Z)/22:1(11Z)); CL(14:0/16:0/18:1(9Z)/22:1(9Z)); CL(14:0/16:0/18:1(9Z)/24:0); CL(14:0/16:0/18:1(9Z)/24:1(11Z)); CL(14:0/16:0/18:1(9Z)/24:1(9Z)); CL(14:0/16:0/20:0/20:0); CL(14:0/16:0/20:0/20:1(11Z)); CL(14:0/16:0/20:0/20:1(13Z)); CL(14:0/16:0/20:0/22:0); CL(14:0/16:0/20:0/22:1(11Z)); CL(14:0/16:0/20:0/22:1(9Z)); CL(14:0/16:0/20:1(11Z)/20:1(11Z)); CL(14:0/16:0/20:1(11Z)/20:1(13Z)); CL(14:0/16:0/20:1(11Z)/22:0); CL(14:0/16:0/20:1(11Z)/22:1(11Z)); CL(14:0/16:0/20:1(11Z)/22:1(9Z)); CL(14:0/16:0/20:1(13Z)/20:1(11Z)); CL(14:0/16:0/20:1(13Z)/20:1(13Z)); CL(14:0/16:0/20:1(13Z)/22:0); CL(14:0/16:0/20:1(13Z)/22:1(11Z)); CL(14:0/16:0/20:1(13Z)/22:1(9Z)); CL(14:0/16:1(11Z)/14:0/16:1(11Z)); CL(14:0/16:1(11Z)/14:0/16:1(9Z)); CL(14:0/16:1(11Z)/16:1(11Z)/16:1(11Z)); CL(14:0/16:1(11Z)/16:1(11Z)/16:1(9Z)); CL(14:0/16:1(11Z)/16:1(11Z)/18:0); CL(14:0/16:1(11Z)/16:1(11Z)/18:1(11Z)); CL(14:0/16:1(11Z)/16:1(11Z)/18:1(9Z)); CL(14:0/16:1(11Z)/16:1(11Z)/20:0); CL(14:0/16:1(11Z)/16:1(11Z)/20:1(11Z)); CL(14:0/16:1(11Z)/16:1(11Z)/20:1(13Z)); CL(14:0/16:1(11Z)/16:1(11Z)/22:0); CL(14:0/16:1(11Z)/16:1(11Z)/22:1(11Z)); CL(14:0/16:1(11Z)/16:1(11Z)/22:1(9Z)); CL(14:0/16:1(11Z)/16:1(11Z)/24:0); CL(14:0/16:1(11Z)/16:1(11Z)/24:1(11Z)); CL(14:0/16:1(11Z)/16:1(11Z)/24:1(9Z)); CL(14:0/16:1(11Z)/16:1(11Z)/26:0); CL(14:0/16:1(11Z)/16:1(11Z)/26:1(11Z)); CL(14:0/16:1(11Z)/16:1(11Z)/26:1(9Z)); CL(14:0/16:1(11Z)/16:1(9Z)/16:1(11Z)); CL(14:0/16:1(11Z)/16:1(9Z)/16:1(9Z)); CL(14:0/16:1(11Z)/16:1(9Z)/18:0); CL(14:0/16:1(11Z)/16:1(9Z)/18:1(11Z)); CL(14:0/16:1(11Z)/16:1(9Z)/18:1(9Z)); CL(14:0/16:1(11Z)/16:1(9Z)/20:0); CL(14:0/16:1(11Z)/16:1(9Z)/20:1(11Z)); CL(14:0/16:1(11Z)/16:1(9Z)/20:1(13Z)); CL(14:0/16:1(11Z)/16:1(9Z)/22:0); CL(14:0/16:1(11Z)/16:1(9Z)/22:1(11Z)); CL(14:0/16:1(11Z)/16:1(9Z)/22:1(9Z)); CL(14:0/16:1(11Z)/16:1(9Z)/24:0); CL(14:0/16:1(11Z)/16:1(9Z)/24:1(11Z)); CL(14:0/16:1(11Z)/16:1(9Z)/24:1(9Z)); CL(14:0/16:1(11Z)/16:1(9Z)/26:0); CL(14:0/16:1(11Z)/16:1(9Z)/26:1(11Z)); CL(14:0/16:1(11Z)/16:1(9Z)/26:1(9Z)); CL(14:0/16:1(11Z)/18:0/18:0); CL(14:0/16:1(11Z)/18:0/18:1(11Z)); CL(14:0/16:1(11Z)/18:0/18:1(9Z)); CL(14:0/16:1(11Z)/18:0/20:0); CL(14:0/16:1(11Z)/18:0/20:1(11Z)); CL(14:0/16:1(11Z)/18:0/20:1(13Z)); CL(14:0/16:1(11Z)/18:0/22:0); CL(14:0/16:1(11Z)/18:0/22:1(11Z)); CL(14:0/16:1(11Z)/18:0/22:1(9Z)); CL(14:0/16:1(11Z)/18:0/24:0); CL(14:0/16:1(11Z)/18:0/24:1(11Z)); CL(14:0/16:1(11Z)/18:0/24:1(9Z)); CL(14:0/16:1(11Z)/18:1(11Z)/18:1(11Z)); CL(14:0/16:1(11Z)/18:1(11Z)/18:1(9Z)); CL(14:0/16:1(11Z)/18:1(11Z)/20:0); CL(14:0/16:1(11Z)/18:1(11Z)/20:1(11Z)); CL(14:0/16:1(11Z)/18:1(11Z)/20:1(13Z)); CL(14:0/16:1(11Z)/18:1(11Z)/22:0); CL(14:0/16:1(11Z)/18:1(11Z)/22:1(11Z)); CL(14:0/16:1(11Z)/18:1(11Z)/22:1(9Z)); CL(14:0/16:1(11Z)/18:1(11Z)/24:0); CL(14:0/16:1(11Z)/18:1(11Z)/24:1(11Z)); CL(14:0/16:1(11Z)/18:1(11Z)/24:1(9Z)); CL(14:0/16:1(11Z)/18:1(9Z)/18:1(11Z)); CL(14:0/16:1(11Z)/18:1(9Z)/18:1(9Z))